Reaction: formate (MNXM39) + L-isoglutamine (MNXM8823) = formyl-L-isoglutamine (MNXM5757) + H2O (WATER)
Mass and charge balanced.

The same reaction in each source database:
- MetaCyc: formyl-L-isoglutamine + H2O => L-isoglutamine + formate
- ModelSEED: H2O + Formylisoglutamine = Formate + L-isoglutamine

Names: RXN-7592.c

Source identifiers: MetaCyc RXN-7592, ModelSEED rxn24322
MetaNetX MNXR121966
